RYBP: innate immunity interactions
Curated in InnateDB. Organism: Homo sapiens.

- BMI1 physically associates with RYBP (physical association). coimmunoprecipitation, epithelial cell, prostate gland, PMID 24457600
- EED physically associates with RYBP (physical association). anti bait coimmunoprecipitation, epithelial cell, prostate gland, PMID 24457600
- RNF2 (RING1B) physically associates with RYBP (physical association). anti bait coimmunoprecipitation, epithelial cell, prostate gland, PMID 24457600